Drug group: Giredestrant
KEGG drug group DG03318

Class:
Hormonal agent
DG01619 Estrogen receptor antagonist/modulator
DG01621 Selective estrogen receptor modulator

Members:
Giredestrant (USAN/INN)  Giredestrant tartrate (JAN)
